AMP biosynthesis via de novo pathway in Neisseria meningitidis serogroup A / serotype 4A (strain DSM 15465 / Z2491)

Class: Purine metabolism

Sub-pathway: AMP from IMP
Step 1 of 2: Adenylosuccinate synthetase, gene purA (NMA1024), UniProt Q9JV25, EC 6.3.4.4
  IMP + L-aspartate + GTP = N(6)-(1,2-dicarboxyethyl)-AMP + GDP + phosphate + 2 H(+) [RHEA:15753]
  Cofactors: Mg(2+)
  Location: Cytoplasm
  Evidence for the pathway: by sequence model
